SKM1 (SGD:S000005473)
GO-CAM causal activity model. Organism: Saccharomyces cerevisiae S288C.

Annotated activities:
- SKM1 acts in negative regulation of transcription by RNA polymerase II (part of negative regulation of sterol import) [mutant phenotype: PMID 19793923]
- SKM1 acts in negative regulation of gene expression [mutant phenotype: PMID 19793923]
- SKM1 acts in sterol import [mutant phenotype: PMID 19793923]
- SKM1 acts in septum digestion after cytokinesis [mutant phenotype: PMID 9044278]
- SKM1 has protein kinase activity [high throughput direct assay: PMID 16319894]
- SKM1 has protein serine/threonine kinase activity [sequence similarity: PMID 9044278]
Other statements:
- SKM1 (located in nucleus) [direct assay: PMID 19793923]
- SKM1 (located in plasma membrane) [direct assay: PMID 15023338]